Adenosylcobalamin biosynthesis in Salmonella paratyphi B (strain ATCC BAA-1250 / SPB7)

Class: Cofactor biosynthesis

Member: Cobalamin biosynthesis protein CbiB, gene cbiB (SPAB_01071), UniProt A9MT86
  Location: Cell membrane; Multi-pass membrane protein
  Function: Converts cobyric acid to cobinamide by the addition of aminopropanol on the F carboxylic group. However, the true cosubstrate could be (R)-1-amino-2-propanol O-2-phosphate, leading to cobinamide phosphate.
  Evidence for the pathway: by sequence model
Member: Cobalt transport protein CbiN, gene cbiN (SPAB_01083), UniProt A9MT98
  Location: Cell inner membrane; Multi-pass membrane protein
  Function: Part of the energy-coupling factor (ECF) transporter complex CbiMNOQ involved in cobalt import.
  Evidence for the pathway: by sequence model

Sub-pathway: precorrin-2 from uroporphyrinogen III
Step 1 of 1: Siroheme synthase, gene cysG (SPAB_04328), UniProt A9MT45, EC 2.1.1.107, 1.3.1.76, 4.99.1.4
  uroporphyrinogen III + 2 S-adenosyl-L-methionine = precorrin-2 + 2 S-adenosyl-L-homocysteine + H(+) [RHEA:32459]
  precorrin-2 + NAD(+) = sirohydrochlorin + NADH + 2 H(+) [RHEA:15613]
  siroheme + 2 H(+) = sirohydrochlorin + Fe(2+) [RHEA:24360]
  Evidence for the pathway: by sequence model

Sub-pathway: sirohydrochlorin from precorrin-2
Step 1 of 1: Siroheme synthase, gene cysG (SPAB_04328), UniProt A9MT45, EC 2.1.1.107, 1.3.1.76, 4.99.1.4
  uroporphyrinogen III + 2 S-adenosyl-L-methionine = precorrin-2 + 2 S-adenosyl-L-homocysteine + H(+) [RHEA:32459]
  precorrin-2 + NAD(+) = sirohydrochlorin + NADH + 2 H(+) [RHEA:15613]
  siroheme + 2 H(+) = sirohydrochlorin + Fe(2+) [RHEA:24360]
  Evidence for the pathway: by sequence model

Sub-pathway: cob(II)yrinate a,c-diamide from sirohydrochlorin (anaerobic route)
Step 6 of 10: Cobalt-precorrin-5B C(1)-methyltransferase, gene cbiD (SPAB_01073), UniProt A9MT88, EC 2.1.1.195
  Co-precorrin-5B + S-adenosyl-L-methionine = Co-precorrin-6A + S-adenosyl-L-homocysteine [RHEA:26285]
  Function: Catalyzes the methylation of C-1 in cobalt-precorrin-5B to form cobalt-precorrin-6A.
  Evidence for the pathway: by sequence model
